Pathway figure: Restore the brake on tumor progression
Paper: Restore the brake on tumor progression. Renata E. Gordon, et al. Biochem Pharmacol. ;138:1-6. PMC5496785, F1
Possible Homo sapiens genes, matched automatically to the figure's text: SHH, SMO, PTCH1, GLI1, GLI2, GLI3

Caption: Shh ligand interacts with its antagonizing receptor Ptch1, which activates the effector protein, Smo, leading to nuclear translocation of the Gli family of transcriptional factors: Gli1, Gli2 and Gli3. While Gli1 and Gli2 act primarily as transcriptional activators, Gli3 blocks subsequent transcription of Shh pathway target genes (Gli1, Ptch1, etc.), acting as an essential negative regulator of Shh signaling transduction. Recent work from our laboratory has demonstrated that Nestin mediates Shh pathway associated tumorigenesis by abolishing the inhibitory functions of Gli3 on Shh signaling [].
